Organism: Cyclocybe aegerita AAE3_06595
Core enzymes: TC (Class1)

Genes, in cluster order
- agr5 (QGA30881.1; 430 aa, +): terpene synthase Agr5

References: PMID 32233445, doi:10.1021/acschembio.0c00155

The cluster makes viridflorene/viridiflorol (FunBGCs FBGC00456).